Binding of Sars-CoV-2 spike protein to ACE 2 receptors expressed on pericytes leads to disseminated intravascular coagulation resulting in cerebrovascular disease (stroke)
Adverse outcome pathway 395, AOP-Wiki. Short name: Sars-CoV-2 causes stroke
OECD status: Under Development

Events in order:
1. Molecular initiating event: Binding to ACE2 [molecular level]
2. Key event: SARS-CoV-2 cell entry [cellular level]
3. Key event: blood brain barrier disruption [cellular level]
4. Key event: Thrombosis and Disseminated Intravascular Coagulation [individual level]
5. Adverse outcome: Cerebrovascular disease (stroke) [organ level]

Evidence for chemical initiation (Binding to ACE2):
Receptor recognition is an essential determinant of molecular level in this AOP. ACE2 was reported as an entry receptor for SARS-CoV-2. The viral entry process is mediated by the envelope-embedded surface-located spike (S) glycoprotein. Jun Lan and Walls, A.C et al (Nature 581, 215–220; Cell 180, 281–292) demonstrated a critical initial step of infection at the molecular level from the interaction of ACE2 and S protein. ACE2 has shown that receptor binding affinity to S protein is nM range. To elucidate the interaction between the SARS-CoV-2 RBD and ACE2 at a higher resolution, they also determined the structure of the SARS-CoV-2 RBD–ACE2 complex using X-ray crystallography. The expression and distribution of the ACE2 in human body may indicate the potential infection of SARS-CoV-2. Through the developed single-cell RNA sequencing (scRNA-Seq) technique and single-cell transcriptomes based on the public database, researchers analyzed the ACE2 RNA expression profile at single-cell resolution. High ACE2 expression was identified in type II alveolar cells (Zou, X. et al. Front. Med.2020)
SARS-CoV-2 belongs to the Coronaviridae family, which includes evolutionary related enveloped (+) strand RNA viruses of vertebrates, such as seasonal common coronaviruses, SARS-CoV and CoV-NL63, SARS-CoV (Kim Young Jun et al)
Human viruses strains | Genus | Major cell receptor | First report | Animal reservoir | Intermediate host | Pathology | Diagnostic test | Evidence
HCoV-NL63 | Alphacoronavirus | ACE2 | 2004 | Bat | Unknown | Mild respiratory tract illness | RT-PCR, IF, ELISA, WB | Strong
SARS-CoV | Betacoronavirus | ACE2 | 2003 | Bat | Pangolin | Severe acute respiratory syndrome | RT-PCR, IF, ELISA, WB | Strong
SARS-CoV-2 | Betacoronavirus | ACE2 | 2020 | Bat | Pangolin | Severe acute respiratory syndrome | RT-PCR, IF, ELISA, WB | Strong